A lipid-related gene of Caenorhabditis elegans (LIPID MAPS Proteome Database).

Similarity: Belongs to the CDP-alcohol phosphatidyltransferase class-I family.
GO function: phosphotransferase activity, for other substituted phosphate groups (IEA)
GO process: phospholipid biosynthetic process (IEA)
GO component: membrane (IEA)
Domains: CDP-alcohol phosphatidyltransferase; CDP-diacylglycerol-inositol 3-phosphatidyltransferase, eukaryote

The entry described above is pisy-1, Protein PISY-1 (Caenorhabditis elegans).